squalestatin 1
Gallus gallus, Comparative Toxicogenomics Database, MeSH C075117

Squalestatin 1 results in increased expression of mRNA:
- ALAS1, CYP2C18, CYP2C23A, CYP3A7 (PMID 15629111)

Squalestatin 1 results in decreased expression of mRNA:
- CYP7A1 (PMID 15629111)
